Regulon: NtrC regulon
Species: Ralstonia eutropha JMP134
Database: RegPrecise 3
Biological process: Nitrogen assimilation
Effector: Phosphorylated NtrB, signal histidine kinase
Regulator family: Fis
Regulator locus tag: Reut_A2054
Regulog: NtrC - Ralstonia
Regulator type: Transcription factor
Regulation mode: activator (repressor)
Size: 15 genes in 5 operons
Method: comparative genomics reconstruction; positions are relative to the first gene's start codon

Regulated operons:
- amtB. Sites: TGCACCACTAAGGTTCA at -232 (score 4.7); TCCACCATGAAGGTGCA at -91 (score 4.6). Genes: amtB (Reut_B4038): Ammonium transporter.
- ntrZ-ntrB-ntrC. Site: AGCACCATCAAGGGGCG at -80 (score 4.6). Genes: ntrZ (Reut_A2056): Conserved hypothetical signal peptide protein; ntrB (Reut_A2055): Nitrogen regulation protein NR(II) (EC 2.7.3.-); ntrC (Reut_A2054): Nitrogen regulation protein NR(I), Fis family.
- glnA. Site: CGCACCGTTATGGTGTT at -319 (score 4.9). Genes: glnA (Reut_A2057): Glutamine synthetase type I (EC 6.3.1.2).
- narK-nasD-nasE-nasB-nasA. Site: CGCACCATGACTGTGCC at -271 (score 4.2). Genes: narK (Reut_B4859): Nitrate/nitrite antiporter; nasD (Reut_B4860): Nitrite reductase, large subunit (EC 1.7.1.4); nasE (Reut_B4861): Nitrite reductase, small subunit (EC 1.7.1.4); nasB (Reut_B4862): Assimilatory nitrate reductase, small subunit (EC:1.7.99.4); nasA (Reut_B4863): Assimilatory nitrate reductase, large subunit (EC:1.7.99.4).
- dppA-dppB-dppC-dppD-dppF. Site: CGCACCAAAATGCAGCG at -93 (score 4.9). Genes: dppA (Reut_A3006): Dipeptide ABC transporter, substrate-binding component; dppB (Reut_A3005): Dipeptide ABC transporter, permease component 1; dppC (Reut_A3004): Dipeptide ABC transporter, permease component 2; dppD (Reut_A3003): Dipeptide ABC transporter, ATP-binding component 1; dppF (Reut_A3002): Dipeptide ABC transporter, ATP-binding component 2.
